Organism: Homo sapiens
Source: UniProt family, subfamily

Members (4):
TRAF2, TRAF3, TRAF5, TRAF6

Category: A